Ortholog: 4-oxalmesaconate hydratase
KEGG ortholog K10220
Symbol: ligJ
EC: 4.2.1.83

Reactions catalysed:
  4-Carboxy-4-hydroxy-2-oxoadipate <=> (1E)-4-Oxobut-1-ene-1,2,4-tricarboxylate + H2O (R04478)

Pathways:
  Benzoate degradation (map00362)
  Metabolic pathways (map01100)
  Microbial metabolism in diverse environments (map01120)

Functional classification:
  Enzymes > 4. Lyases > 4.2  Carbon-oxygen lyases > 4.2.1  Hydro-lyases > 4.2.1.83  4-oxalomesaconate hydratase

Cross-references:
  GO: 0047584

References:
  Hara H et al. Characterization of the 4-carboxy-4-hydroxy-2-oxoadipate aldolase gene and operon structure of the protocatechuate 4,5-cleavage pathway genes in Sphingomonas paucimobilis SYK-6. J Bacteriol 185:41-50 (2003) doi:10.1128/JB.185.1.41-50.2003
